A compound

Properties:
* Formula: C21H22O5
* Exact mass: 354.1467
* Mol weight: 354.40

Reactions:
* Desmethylxanthohumol + S-Adenosyl-L-methionine <=> this compound + S-Adenosyl-L-homocysteine (R08004, EC 2.1.1.338)
* S-Adenosyl-L-methionine + this compound <=> S-Adenosyl-L-homocysteine + 4-O-Methylxanthohumol (R12264, EC 2.1.1.339)

Pathways:
* Flavonoid biosynthesis (map00941)

Classification:
* Lipids > PK  Polyketides > PK12 Flavonoids > PK1212 Chalcones and dihydrochalcones
* Phytochemical compounds > Flavonoids > Flavonoids > Chalcones

The compound described above: Xanthohumol
KEGG compound C16417
Also called: (2E)-1-[2,4-Dihydroxy-6-methoxy-3-(3-methylbut-2-en-1-yl)phenyl]-3-(4-hydroxyphenyl)prop-2-en-1-one

Cross-references:
* CAS: 6754-58-1
* PubChem: 47205715
* LIPIDMAPS: LMPK12120294
* KNApSAcK: C00007099
* NIKKAJI: J17.881K
